MNXR144941: D-galactose transport via ABC system

Reaction: D-galactose (MNXM1108176) [side 1] + H(+) (MNXM1) [side 1] + ADP (MNXM40333) [side 1] + phosphate (MNXM9) [side 1] = D-galactose (MNXM1108176) [side 2] + ATP (MNXM3) [side 1] + H2O (WATER) [side 1]
Mass and charge balanced. Transport between compartments.

The same reaction in each source database:
- MetaCyc ABC-18-RXN: ATP [inside] + D-galactopyranose [outside] + H2O [inside] => ADP [inside] + phosphate [inside] + D-galactopyranose [inside] + H+ [inside]
- ModelSEED rxn05162 (D-galactose transport via ABC system; D-Galactose ABC transport; GALabc): H2O [inside] + ATP [inside] + Galactose [outside] = ADP [inside] + Phosphate [inside] + H+ [inside] + Galactose [inside]
- ModelSEED rxn08573 (D-galactose transport via ABC system (periplasm); D-Galactose ABC transport; D-galactose transport via ABC system; GALabcpp): H2O [inside] + ATP [inside] + Galactose [outside] = ADP [inside] + Phosphate [inside] + H+ [inside] + Galactose [inside]
